# F-box/LRR-repeat protein 12 (gene FBXL12, UniProt Q9NXK8, HMDBP12788); also called F-box and leucine-rich repeat protein 12, F-box protein FBL12

Organism: Homo sapiens
Specific function: Substrate-recognition component of the SCF (SKP1-CUL1-F-box protein)-type E3 ubiquitin ligase complex. Mediates the polyubiquitination and proteasomal degradation of CAMK1 leading to disruption of cyclin D1/CDK4 complex assembly which results in G1 cell cycle arrest in lung epithelia.
Domains: F-box-like (PF12937)

## Pathways
protein ubiquitination

## Associated metabolites
Cyclin D1

## Gene Ontology
Biological process: protein polyubiquitination; entrainment of circadian clock by photoperiod; SCF-dependent proteasomal ubiquitin-dependent protein catabolic process; regulation of cell cycle; post-translational protein modification; G2/M transition of mitotic cell cycle
Cellular component: SCF ubiquitin ligase complex; cytosol; nucleus

## References
PMID 14702039, PMID 15489334, PMID 21269460, PMID 23707388, PMID 21248752